git2a (ZFIN:ZDB-GENE-060526-267)
Organism: Danio rerio
Type: Gene Ontology causal activity model

Annotated activities:
- git2a acts causally upstream of or within regulation of cell morphogenesis [mutant phenotype: PMID 21034731]
- git2a acts causally upstream of or within cell migration involved in gastrulation [mutant phenotype: PMID 21034731]